MNXR109331: R05120

Reaction: 2 H(+) (MNXM1) + 3-butynoate (MNXM3479) + pyrroloquinoline quinol (MNXM765) = but-3-ynal (MNXM2644) + pyrroloquinoline quinone (MNXM601) + H2O (WATER)
Mass and charge balanced.
Compounds:
- H(+) (MNXM1; mnx:PROTON), H, charge 1, SMILES [H+]
- 3-butynoate (MNXM3479; chebi:62211), C4H3O2, charge -1, SMILES C#CCC(=O)[O-]
- pyrroloquinoline quinol (MNXM765; chebi:77660), C14H4N2O8, charge -4, SMILES O=C([O-])C1=CC2=C(O)C([O-])=C3N=C(C(=O)[O-])C=C(C(=O)[O-])C3=C2N1
- but-3-ynal (MNXM2644; chebi:28180), C4H4O, charge 0, SMILES C#CCC=O
- pyrroloquinoline quinone (MNXM601; chebi:58442), C14H3N2O8, charge -3, SMILES O=C([O-])C1=CC2=C(N1)C1=C(N=C(C(=O)[O-])C=C1C(=O)[O-])C(=O)C2=O
- H2O (WATER; mnx:WATER), H2O, charge 0, SMILES [H]O[H]
EC numbers: 1.2.99.3 (Transferred entry: 1.2.5.2)

The same reaction in each source database:
- KEGG R05120: 3-Butyn-1-al + PQQ + H2O <=> 3-Butynoate + PQQH2
- ModelSEED rxn03469 (R05120; 3-Butynoate:(pyrroloquinoline-quinone) oxidoreductase): H2O + Pyrroloquinoline-quinone + 3-Butyn-1-al = H+ + PQQH2 + 3-Butynoate
- ModelSEED rxn32931 (3-Butynoate:(pyrroloquinoline-quinone) oxidoreductase; rxn868_m): H2O + Pyrroloquinoline-quinone + 3-Butyn-1-al = H+ + PQQH2 + 3-Butynoate
- ModelSEED rxn32933 (3-Butynoate:(pyrroloquinoline-quinone) oxidoreductase; rxn868_p): H2O + Pyrroloquinoline-quinone + 3-Butyn-1-al = H+ + PQQH2 + 3-Butynoate
